# KCNK15
Organism: Homo sapiens
Identifier: Q9H427
Protein name: Potassium channel subfamily K member 15

Regulation collected from pathway and interaction resources:
ESR1 (Estrogen receptor) regulates transcription of KCNK15 [HTRIdb; PMID 18414489]

Intercellular roles and location: ion channel, peripheral, receptor, transmembrane, transporter